Avitriptan fumarate (USAN)
KEGG drug D03014

## Properties
* Formula: C22H30N6O3S. C4H4O4
* Exact mass: 574.2210
* Mol weight: 574.65

## Efficacy
* Antimigraine, Serotonin receptor agonist

## Targets
* HTR1B
* HTR1D

## Pathways of the targets
* Neuroactive ligand-receptor interaction (hsa04080)
* Serotonergic synapse (hsa04726)

## Class
* Analgesic
* DG01484  5-HT1B-receptor agonist
* DG01485  5-HT1D-receptor agonist
* DG01518  5-HT1B/1D-receptor agonist
* DG01943  Triptan

## Classification
* Drug groups > Analgesic > DG01484  5-HT1B-receptor agonist
* Drug groups > Analgesic > DG01485  5-HT1D-receptor agonist
* Drug groups > Analgesic > DG01518  5-HT1B/1D-receptor agonist
* Drug groups > Analgesic > DG01943  Triptan
* Target-based classification of drugs > G Protein-coupled receptors > Rhodopsin family > Serotonin > HTR1B
* Target-based classification of drugs > G Protein-coupled receptors > Rhodopsin family > Serotonin > HTR1D

## Comment
* Sumatriptan derivative

## Cross-references
* CAS: 171171-42-9
* PubChem: 17397170
* LigandBox: D03014
